Organism: Homo sapiens
Source: HGNC, functional category of intercellular communication
Parent category: cell adhesion

Members (3):
SELE, SELL, SELP

Category: selectin